Pathway figure: Poly-IC postconditioning activates the TLR3/IRF3 signaling pathway and increases the IFNB levels and subsequently downregulates TLR/NFKB signaling to decrease the levels of pro-inflammatory cytokines
Paper: Function and mechanism of toll-like receptors in cerebral ischemic tolerance: from preconditioning to treatment. Peng-Fei Wang, et al. J Neuroinflammation. 2015;12:80. PMC4422156, F2
Automatic matches of the figure's words to Homo sapiens gene names (unchecked): TLR3, TLR4, MYD88, IRF3
Automatic matches of the figure's words to Mus musculus gene names (unchecked): Tlr3, Tlr4, Myd88

Caption: Poly-IC postconditioning activates the TLR3/IRF3 signaling pathway and increases the IFN-β levels and subsequently downregulates TLR/NF-κB signaling to decrease the levels of pro-inflammatory cytokines. DAMPs, damage-associated molecular patterns; TLR, toll-like receptor; TRIF, TIR-domain-containing adapter-inducing interferon-β; IRF, interferon regulatory factor; IFN, interferon; Poly-IC, polycytidylic acid.
